UMP biosynthesis via de novo pathway in Stenotrophomonas maltophilia (strain K279a)

Class: Pyrimidine metabolism

Sub-pathway: (S)-dihydroorotate from bicarbonate
Step 2 of 3: Aspartate carbamoyltransferase catalytic subunit, gene pyrB (Smlt1100), UniProt B2FRV3, EC 2.1.3.2
  carbamoyl phosphate + L-aspartate = N-carbamoyl-L-aspartate + phosphate + H(+) [RHEA:20013]
  Function: Catalyzes the condensation of carbamoyl phosphate and aspartate to form carbamoyl aspartate and inorganic phosphate, the committed step in the de novo pyrimidine nucleotide biosynthesis pathway.
  Evidence for the pathway: by sequence model

Sub-pathway: orotate from (S)-dihydroorotate (quinone route)
Step 1 of 1: Dihydroorotate dehydrogenase (quinone), gene pyrD (Smlt2128), UniProt B2FPI7, EC 1.3.5.2
  (S)-dihydroorotate + a quinone = orotate + a quinol [RHEA:30187]
  Cofactors: FMN
  Location: Cell membrane; Peripheral membrane protein
  Function: Catalyzes the conversion of dihydroorotate to orotate with quinone as electron acceptor.
  Evidence for the pathway: by sequence model

Sub-pathway: UMP from orotate
Step 1 of 2: Orotate phosphoribosyltransferase, gene pyrE (Smlt0411), UniProt B2FJX2, EC 2.4.2.10
  orotidine 5'-phosphate + diphosphate = orotate + 5-phospho-alpha-D-ribose 1-diphosphate [RHEA:10380]
  Cofactors: Mg(2+)
  Function: Catalyzes the transfer of a ribosyl phosphate group from 5-phosphoribose 1-diphosphate to orotate, leading to the formation of orotidine monophosphate (OMP).
  Evidence for the pathway: by sequence model
Step 2 of 2: Orotidine 5'-phosphate decarboxylase, gene pyrF (Smlt0099), UniProt B2FU58, EC 4.1.1.23
  orotidine 5'-phosphate + H(+) = UMP + CO2 [RHEA:11596]
  Function: Catalyzes the decarboxylation of orotidine 5'-monophosphate (OMP) to uridine 5'-monophosphate (UMP).
  Evidence for the pathway: by sequence model
